Pathway figure: Primary purine salvage pathways
Paper: Targeting Purine and Pyrimidine Metabolism in Human Apicomplexan Parasites. John E. Hyde. Curr Drug Targets. ;8(1):31-47. PMC2720675, F3
Text mining of the figure suggests these Homo sapiens genes: BRAP, EMP2, NT5C2, MFAP1

Caption: Primary purine salvage pathways. P,T,C indicate that the pathway or step is utilised in Plasmodium, Toxoplasma and Cryptosporidium respectively. In Toxoplasma, the only parasite of the three capable of all of the reactions depicted, the predominant route to the purine nucleoside monophosphates is via AdoK. Numbered enzymes are as follows: 1, AD; 2, AdoD; 3, PNP; 4, AMP deaminase; 5, adenoylsuccinate synthase + adenoylsuccinate lyase; 6, IMPDH; 7, GMP synthetase. Note also the ability of P. falciparum PNP to process 5′-methylthioinosine arising from the polyamine biosynthetic pathway (see text). Figure adapted from []. For abbreviations of enzymes, see text.
